RHEA:54740: 9alpha,11alpha-methylene thromboxane A2 + reduced [NADPH--hemoprotein reductase] + O2 = 19-hydroxy-9alpha,11alpha-methylene thromboxane A2 + oxidized [NADPH--hemoprotein reductase] + H2O + H(+)

Participants:
- 9alpha,11alpha-methylene thromboxane A2 [carbocyclic thromboxane A2(1−)]: CHEBI:138322; formula C21H33O4, charge -1; SMILES CCCCC[C@H](O)/C=C/[C@H]1O[C@H]2C[C@H](C2)[C@@H]1C/C=C\CCCC(=O)[O-]
- reduced [NADPH--hemoprotein reductase]: GENERIC:11964; reactive part FMNH2 (CHEBI:57618)
- O2 [dioxygen]: CHEBI:15379; formula O2, charge 0; SMILES O=O
- 19-hydroxy-9alpha,11alpha-methylene thromboxane A2 [19-hydroxycarbocyclic thromboxane A2(1−)]: CHEBI:138323; formula C21H33O5, charge -1; SMILES CC(O)CCC[C@H](O)/C=C/[C@H]1O[C@H]2C[C@H](C2)[C@@H]1C/C=C\CCCC(=O)[O-]
- oxidized [NADPH--hemoprotein reductase]: GENERIC:11965; reactive part FMN (CHEBI:58210)
- H2O [water]: CHEBI:15377; formula H2O, charge 0; SMILES O
- H(+) [hydron]: CHEBI:15378; formula H, charge 1; SMILES [H+]
Reaction SMILES (left to right): CCCCC[C@H](O)/C=C/[C@H]1O[C@H]2C[C@H](C2)[C@@H]1C/C=C\CCCC(=O)[O-].CC1=C(C)C=C2C(=C1)NC1=C(NC(=O)NC1=O)N2C[C@H](O)[C@H](O)[C@H](O)COP(=O)([O-])[O-].O=O>>CC(O)CCC[C@H](O)/C=C/[C@H]1O[C@H]2C[C@H](C2)[C@@H]1C/C=C\CCCC(=O)[O-].CC1=C(C)C=C2C(=C1)/N=C1/C(=O)[N-]C(=O)N=C1N2C[C@H](O)[C@H](O)[C@H](O)COP(=O)([O-])[O-].[H]O[H].[H+]
Status: approved, chemically balanced.

Literature: PMID:15789615
